Anp32a (MGI:MGI:108447)
GO-CAM causal activity model. Organism: Mus musculus.

Other statements:
- Anp32a (located in nuclear matrix) [physical interaction: PMID 9353121]
- Anp32a (located in nucleus) [direct assay: PMID 9353121]